furaneol (enol form) (cpd22606) in ModelSEED biochemistry

formula C6H8O3, charge 0, mass 128.0; SMILES Cc1oc(C)c(O)c1O; InChIKey IIGLVVZHSDZGOL-UHFFFAOYSA-N

Synonyms: 2,5-dimethylfuran-3,4-diol; 3,4-dihydroxy-2,5-dimethylfuran; dimethylfuran-3,4-diol

MetaCyc CPD-10211

Formed in:
- 4-hydroxy-2,5-dimethyl-3(2H)-furanone <=> furaneol (enol form) (rxn25673)
Consumed in:
- S-Adenosyl-L-methionine + furaneol (enol form) <=> S-Adenosyl-homocysteine + H+ + methoxyfuraneol (enol form) (rxn25674, EC 2.1.1.-)